TLR3 signaling is essential for HSV1 immunity
Interferons in human inborn errors of disease. Laurel Stine, et al. mBio. 2025 Aug;16(8). PMC12345149, F4

TLR3 signaling is essential for HSV1 immunity. Schematic representation of the TLR3 signaling pathway required for HSV1 immunity. Detection of viral RNA by TLR3 results in the recruitment of TRIF, TRAF3 ubiquitination, and recruitment of TBK1 and IKK. TBK1 and IKKε phosphorylate IRF3, which translocates and induces expression of IFN-β. IFN-β then induces the expression of anti-viral ISGs required for anti-HSV1 immunity. Loss-of-function mutations in TLR3, TRIF, TRAF3, TBK1, and IRF3 all lead to HSV1 susceptibility

Text mining of the figure suggests these Homo sapiens genes: JAK1, TYK2, STAT1, STAT2, TLR3, TRAF3, TBK1, IRF3, IRF9
